Equation: 4-[(1->4)-alpha-D-glucosyl](n-1)-D-glucose = 1-[(1->4)-alpha-D-glucosyl](n-1)-alpha-D-glucose
Left side:
- 4-[(1->4)-alpha-D-glucosyl](n-1)-D-glucose: POLYMER:14708; formula C6H12O6(C6H10O5)n-1, charge (0)(0)n-1; polymer of CHEBI:140774
Right side:
- 1-[(1->4)-alpha-D-glucosyl](n-1)-alpha-D-glucose: POLYMER:14709; formula C6H12O6(C6H10O5)n-1, charge (0)(0)n-1; polymer of CHEBI:140775
Status: approved, chemically balanced.

Enzymes curated in Swiss-Prot (3 proteins, 3 organisms):
- Arthrobacter sp. (strain Q36): treY (Q44315)
- Mycobacterium tuberculosis (strain ATCC 25618 / H37Rv): treY (P9WQ21)
- Mycobacterium tuberculosis (strain CDC 1551 / Oshkosh): treY (P9WQ20)

Literature: PMID:8534970, PMID:8611744, PMID:9063973

Enzyme classification: EC 5.4.99.15, (1->4)-alpha-D-glucan 1-alpha-D-glucosylmutase
Gene Ontology function: GO:0047470 (1,4)-alpha-D-glucan 1-alpha-D-glucosylmutase activity
Cross-references: MetaCyc 5.4.99.15-RXN; KEGG R01824
Rhea entry RHEA:13621.
